Organism: Homo sapiens
Source: CORUM
Cell line: 293T cells
Purification: coimmunoprecipitation
Reference: PMID 15073321

Subunits (3):
- PIDD1 (p53-induced death domain protein 1): p53-induced death domain-containing protein 1
- CRADD (CARD and death domain containing adaptor protein): Death domain-containing protein CRADD
- CASP2 (caspase 2): Caspase-2

Complex: PIDDsome complex
Functions: apoptotic process; positive regulation of cysteine-type endopeptidase activity
Disease: PIDDsome is involved in caspase-2 dependent TSA-induced cell death in prostate cancer cell lines (PMID:17110788).
